Rnf135 (MGI:MGI:1919206)
Organism: Mus musculus
Type: Gene Ontology causal activity model

Annotated activities:
- Rnf135 has protein binding; input Tfg [physical interaction: PMID 11591653]